Phospatidylglycerol (Ecoli) (cpd15655) in ModelSEED biochemistry

formula C8H12O10PR2, charge -1, mass 301.0

Synonyms: Phosphatidylglycerol (Ecoli)

BiGG pg_EC

Formed in:
- H2O + Phosphatidylglycerophosphate <=> Phosphate + Phospatidylglycerol (Ecoli) (rxn10107, EC 3.1.3.27)
Consumed in:
- H2O + Phospatidylglycerol (Ecoli) <=> H+ + 0.36 Palmitate + 0.02 Myristic acid + 0.07 hexadecenoate + 0.5 octadecenoate + 0.05 tetradecenoate + acyl-glycerophosphoglycerol (rxn10080)
- acyl-glycerophosphoethanolamine + Phospatidylglycerol (Ecoli) <=> Glycerophosphoethanolamine + acyl phosphatidylglycerol (rxn10085)
- acyl-glycerophosphocholine + Phospatidylglycerol (Ecoli) <=> Glycerophosphocholine + acyl phosphatidylglycerol (rxn10086)
- acyl-glycerophosphoglycerol + Phospatidylglycerol (Ecoli) <=> Glycerophosphoglycerol + acyl phosphatidylglycerol (rxn10087)
- 2 Phospatidylglycerol (Ecoli) <=> Glycerol + Cardiolipin (Ecoli) (rxn10096)
- 0.04 Phospatidylglycerol (Ecoli) <=> Glycerol + 0.02 Cardiolipin (Ecoli) (rxn13929)